Equation: a long-chain fatty aldehyde + NADP(+) + CoA = a long-chain fatty acyl-CoA + NADPH + H(+)
Left side:
- a long-chain fatty aldehyde [long-chain fatty aldehyde]: CHEBI:17176; formula CHOR, charge 0; SMILES *C=O
- NADP(+) [NADP(3−)]: CHEBI:58349; formula C21H25N7O17P3, charge -3; SMILES NC(=O)c1ccc[n+]([C@@H]2O[C@H](COP(=O)([O-])OP(=O)([O-])OC[C@H]3O[C@@H](n4cnc5c(N)ncnc54)[C@H](OP(=O)([O-])[O-])[C@@H]3O)[C@@H](O)[C@H]2O)c1
- CoA [coenzyme A(4−)]: CHEBI:57287; formula C21H32N7O16P3S, charge -4; SMILES CC(C)(COP(=O)([O-])OP(=O)([O-])OC[C@H]1O[C@@H](n2cnc3c(N)ncnc32)[C@H](O)[C@@H]1OP(=O)([O-])[O-])[C@@H](O)C(=O)NCCC(=O)NCCS
Right side:
- a long-chain fatty acyl-CoA [long-chain fatty acyl-CoA(4−)]: CHEBI:83139; formula C22H31N7O17P3SR, charge -4; SMILES *C(=O)SCCNC(=O)CCNC(=O)[C@H](O)C(C)(C)COP(=O)([O-])OP(=O)([O-])OC[C@H]1O[C@@H](n2cnc3c(N)ncnc32)[C@H](O)[C@@H]1OP(=O)([O-])[O-]
- NADPH [NADPH(4−)]: CHEBI:57783; formula C21H26N7O17P3, charge -4; SMILES NC(=O)C1=CN([C@@H]2O[C@H](COP(=O)([O-])OP(=O)([O-])OC[C@H]3O[C@@H](n4cnc5c(N)ncnc54)[C@H](OP(=O)([O-])[O-])[C@@H]3O)[C@@H](O)[C@H]2O)C=CC1
- H(+) [hydron]: CHEBI:15378; formula H, charge 1; SMILES [H+]
Reaction SMILES (left to right): *C([H])=O.NC(=O)C1=CC=C[N+]([C@@H]2O[C@H](COP(=O)([O-])OP(=O)([O-])OC[C@H]3O[C@@H](N4C=NC5=C4N=CN=C5N)[C@H](OP(=O)([O-])[O-])[C@@H]3O)[C@@H](O)[C@H]2O)=C1.CC(C)(COP(=O)([O-])OP(=O)([O-])OC[C@H]1O[C@@H](N2C=NC3=C2N=CN=C3N)[C@H](O)[C@@H]1OP(=O)([O-])[O-])[C@@H](O)C(=O)NCCC(=O)NCCS>>*C(=O)SCCNC(=O)CCNC(=O)[C@H](O)C(C)(C)COP(=O)([O-])OP(=O)([O-])OC[C@H]1O[C@@H](N2C=NC3=C2N=CN=C3N)[C@H](O)[C@@H]1OP(=O)([O-])[O-].NC(=O)C1=CN([C@@H]2O[C@H](COP(=O)([O-])OP(=O)([O-])OC[C@H]3O[C@@H](N4C=NC5=C4N=CN=C5N)[C@H](OP(=O)([O-])[O-])[C@@H]3O)[C@@H](O)[C@H]2O)C=CC1.[H+]
Status: approved, chemically balanced.
General form of 1 reaction(s):
- hexadecanal + NADP(+) + CoA = hexadecanoyl-CoA + NADPH + H(+) (RHEA:27270)

Enzymes curated in Swiss-Prot (7 proteins, 6 organisms):
- Photobacterium phosphoreum: luxC (P19841; experimental; PMID:7085612)
- Aliivibrio fischeri (Vibrio fischeri): luxC (P12748; by similarity)
- Photobacterium leiognathi: luxC (P29236; by similarity); luxC (Q03324; by similarity)
- Photorhabdus laumondii subsp. laumondii (strain DSM 15139 / CIP 105565 / TT01) (Photorhabdus luminescens subsp. laumondii): luxC (Q7N577; by similarity)
- Photorhabdus luminescens (Xenorhabdus luminescens): luxC (P23113; by similarity)
- Vibrio harveyi (Beneckea harveyi): luxC (P08639; by similarity)

Literature: PMID:23895371

Enzyme classification: EC 1.2.1.50, long-chain-fatty-acyl-CoA reductase
Gene Ontology function: GO:0050062 long-chain-fatty-acyl-CoA reductase (NADP+) activity
Cross-references: MetaCyc LONG-CHAIN-FATTY-ACYL-COA-REDUCTASE-RXN; KEGG R02620
Rhea entry RHEA:15437.
